One subsystem of iSFxv_1172, a genome-scale metabolic model of Shigella flexneri 2002017: 40 reactions and 38 genes.

1. Adenosylmethionine decarboxylase, EC 4.1.1.50
   S-Adenosyl-L-methionine + H+ => S-Adenosylmethioninamine + CO2  (cytosol)
   Genes: speD [SFxv_0123]

2. Aminopropylcadaverine synthase, EC 2.5.1.16
   1,5-Diaminopentane + S-Adenosylmethioninamine => 5-Methylthioadenosine + H+ + N-3-aminopropyl-1,5-diaminopentane  (cytosol)
   Genes: speE [SFxv_0124]

3. Methylthioadenosine nucleosidase, EC 3.2.2.9, 3.2.2.16
   5-Methylthioadenosine + H2O => 5-Methylthio-D-ribose + Adenine  (cytosol)
   Genes: mtn [SFxv_0159]

4. Spermidine synthase, EC 2.5.1.16
   S-Adenosylmethioninamine + Putrescine => 5-Methylthioadenosine + H+ + Spermidine  (cytosol)
   Genes: speE [SFxv_0124]

5. Glutathionylspermidine synthetase, EC 6.3.1.8, 6.3.1.9
   ATP + Reduced glutathione + Spermidine => ADP + Glutathionylspermidine + H+ + Phosphate  (cytosol)
   Genes: gsp [SFxv_3331]

6. Glutathionylspermidine amidase, EC 3.5.1.-, 3.5.1.78
   Glutathionylspermidine + H2O => Reduced glutathione + Spermidine  (cytosol)
   Genes: gsp [SFxv_3331]

7. Spermidine acetyltransferase, EC 2.3.1.57
   Acetyl-CoA + Spermidine => N1-Acetylspermidine + CoA + H+  (cytosol)
   Genes: speG [SFxv_1792]

8. Spermidine acetyltransferase (N8), EC 2.6.1.29, 2.3.1.57
   Acetyl-CoA + Spermidine => CoA + H+ + N8-Acetylspermidine  (cytosol)
   Genes: speG [SFxv_1792]

9. Acetylornithine deacetylase, EC 3.5.1.16, 3.5.1.14
   N2-Acetyl-L-ornithine + H2O => Acetate + Ornithine  (cytosol)
   Genes: argE [SFxv_4397]

10. Ornithine carbamoyltransferase, EC 2.1.3.3
   Carbamoyl phosphate + Ornithine <=> L-Citrulline + H+ + Phosphate  (cytosol)
   Genes: argI [SFxv_4618]

11. Argininosuccinate synthase, EC 6.3.4.5
   L-Aspartate + ATP + L-Citrulline => AMP + N(omega)-(L-Arginino)succinate + H+ + Diphosphate  (cytosol)
   Genes: argG [SFxv_3526]

12. Argininosuccinate lyase, EC 4.3.2.1
   N(omega)-(L-Arginino)succinate <=> L-Arginine + Fumarate  (cytosol)
   Genes: argH [SFxv_4400]

13. Arginine decarboxylase, EC 4.1.1.19
   L-Arginine + H+ => Agmatine + CO2  (cytosol)
   Genes: adiA [SFxv_4480]

14. Agmatinase, EC 3.5.3.11
   Agmatine + H2O => Putrescine + Urea  (cytosol)
   Genes: speB [SFxv_3206]

15. Putrescine Transaminase, EC 2.6.1.29, 2.6.1.82
   2-Oxoglutarate + Putrescine => 4-Aminobutanal + L-Glutamate  (cytosol)
   Genes: ygjG [SFxv_3420]

16. Aminobutyraldehyde dehydrogenase, EC 1.2.1.19, 1.2.1.3, 1.2.1.-
   4-Aminobutanal + H2O + NAD+ => 4-Aminobutanoate + 2 H+ + NADH  (cytosol)
   Genes: ydcW [SFxv_1981]

17. 4-aminobutyrate transaminase, EC 2.6.1.19
   4-Aminobutanoate + 2-Oxoglutarate => L-Glutamate + Succinic semialdehyde  (cytosol)
   Genes: gabT [SFxv_2948] or puuE [SFxv_1480]

18. N-acetylglutamate synthase, EC 2.3.1.1
   Acetyl-CoA + L-Glutamate => N-Acetyl-L-glutamate + CoA + H+  (cytosol)
   Genes: argA [SFxv_3102]

19. Acetylglutamate kinase, EC 2.7.2.8
   N-Acetyl-L-glutamate + ATP => N-Acetyl-L-glutamyl 5-phosphate + ADP  (cytosol)
   Genes: argB [SFxv_4399]

20. N-acetyl-g-glutamyl-phosphate reductase, EC 1.2.1.38
   N-Acetyl-L-glutamate 5-semialdehyde + NADP+ + Phosphate <=> N-Acetyl-L-glutamyl 5-phosphate + H+ + NADPH  (cytosol)
   Genes: argC [SFxv_4398]

21. Acetylornithine transaminase, EC 2.6.1.11
   N2-Acetyl-L-ornithine + 2-Oxoglutarate <=> N-Acetyl-L-glutamate 5-semialdehyde + L-Glutamate  (cytosol)
   Genes: argD [SFxv_3689]

22. N-acetylornithine deacetylase
   N-Acetyl-L-glutamate 5-semialdehyde + H2O => Acetate + L-Glutamate 5-semialdehyde  (cytosol)
   Genes: argE [SFxv_4397]

23. L-glutamate 5-semialdehyde dehydratase (spontaneous)
   L-Glutamate 5-semialdehyde => 1-Pyrroline-5-carboxylate + H2O + H+  (cytosol)
   Genes: none (spontaneous)

24. Pyrroline-5-carboxylate reductase, EC 1.5.1.2
   1-Pyrroline-5-carboxylate + 2 H+ + NADPH => NADP+ + L-Proline  (cytosol)
   Genes: proC [SFxv_0362]

25. Proline dehydrogenase, EC 1.5.-.-, 1.5.99.8
   FAD + L-Proline => 1-Pyrroline-5-carboxylate + FADH2 + H+  (cytosol)
   Genes: putA

26. 1-pyrroline-5-carboxylate dehydrogenase, EC 1.5.1.12, 1.2.1.88
   1-Pyrroline-5-carboxylate + 2 H2O + NAD+ => L-Glutamate + H+ + NADH  (cytosol)
   Genes: putA

27. Glutamate 5-kinase, EC 2.7.2.11
   ATP + L-Glutamate => ADP + L-Glutamate 5-phosphate  (cytosol)
   Genes: proB [SFxv_0308]

28. Glutamate-5-semialdehyde dehydrogenase, EC 1.2.1.41
   L-Glutamate 5-phosphate + H+ + NADPH => L-Glutamate 5-semialdehyde + NADP+ + Phosphate  (cytosol)
   Genes: proA [SFxv_0309]

29. 2-keto-4-methylthiobutyrate transamination, EC 2.6.1.57, 2.6.1.5
   2-keto-4-methylthiobutyrate + L-Glutamate => 2-Oxoglutarate + L-Methionine  (cytosol)
   Genes: tyrB [SFxv_4527]

30. Gamma-hydroxybutyrate dehydrogenase (NADH), EC 1.1.1.61
   H+ + NADH + Succinic semialdehyde <=> Gamma-hydroxybutyrate + NAD+  (cytosol)
   Genes: yihU [SFxv_4308]

31. Succinate-semialdehyde dehydrogenase (NAD), EC 1.2.1.16, 1.2.1.24
   H2O + NAD+ + Succinic semialdehyde => 2 H+ + NADH + Succinate  (cytosol)
   Genes: sad [SFxv_1759]

32. Succinate-semialdehyde dehydrogenase (NADP), EC 1.2.1.79, 1.2.1.16
   H2O + NADP+ + Succinic semialdehyde => 2 H+ + NADPH + Succinate  (cytosol)
   Genes: sad [SFxv_1759]

33. Arginine succinyltransferase, EC 2.3.1.109
   L-Arginine + Succinyl-CoA => CoA + H+ + N2-Succinyl-L-arginine  (cytosol)
   Genes: astA [SFxv_1669]

34. Succinylarginine dihydrolase, EC 3.5.3.23
   2 H2O + 2 H+ + N2-Succinyl-L-arginine => CO2 + 2 Ammonium + N2-Succinyl-L-ornithine  (cytosol)
   Genes: astB

35. Ornithine Decarboxylase, EC 4.1.1.17
   H+ + Ornithine => CO2 + Putrescine  (cytosol)
   Genes: speC [SFxv_3243]

36. Arginine decarboxylase, EC 4.1.1.19
   L-Arginine + H+ => Agmatine + CO2  (periplasm)
   Genes: speA [SFxv_3210]

37. Carbamoyl-phosphate synthase (glutamine-hydrolysing), EC 6.3.5.5
   2 ATP + L-Glutamine + H2O + Bicarbonate => 2 ADP + Carbamoyl phosphate + L-Glutamate + 2 H+ + Phosphate  (cytosol)
   Genes: carA [SFxv_0030] and carB [SFxv_0031]

38. Aminopeptidase (pro-gly)
   H2O + L-Prolinylglycine => Glycine + L-Proline  (cytosol)
   Genes: pepA [SFxv_4612] or pepD [SFxv_0302] or pepB [SFxv_2826] or pepN [SFxv_1004]

39. Succinylglutamic semialdehyde dehydrogenase, EC 1.2.1.71
   H2O + NAD+ + N2-Succinyl-L-glutamate 5-semialdehyde => 2 H+ + NADH + N2-Succinyl-L-glutamate  (cytosol)
   Genes: astD [SFxv_1670]

40. Succinylglutamate desuccinylase, EC 3.5.1.96
   H2O + N2-Succinyl-L-glutamate => L-Glutamate + Succinate  (cytosol)
   Genes: astE-2 [SFxv_1672]

Subsystem: Arginine and Proline Metabolism